Relations of Homo sapiens SH3RF3-AS1 in Comparative Toxicogenomics Database, through Pathway Commons
This database curates links between chemicals and genes. Its gene-to-gene pairs are inferred by rule, often only because both genes are linked to the same chemical, so the cited papers may not show a direct effect.

SH3RF3-AS1 controls expression of SH3RF3 [PMID 33656867].
SH3RF3-AS1 is affected by benzo[a]pyrene [PMID 27901495]; hydroxyl [PMID 33656867]; ozone [PMID 33656867].